Organism: Homo sapiens

Regulation collected from pathway and interaction resources:
- Signalling regulators without a cited paper, each activates [this complex]: HRAS, KRAS, NRAS [KEGG-MEDICUS]

Intercellular roles and location: intracellular, receptor

Target: PIK3CB+PIK3R2
Identifier: complex of O00459_P42338